A biosynthetic gene cluster
Organism: Botrytis cinerea B05.10 (NCBI taxon 332648)
Biosynthetic class: terpene, Sesquiterpene (precursor FPP)
Locus: CP009812.1, positions 1474615-1499450
Annotation: completeness unknown, quality questionable, entry retired (validation failed).

Genes, in cluster order
BcAba4 (BCIN_08g03830, ATZ52740.1; 258 aa, - strand): short-chain dehydrogenase. predicted role: biosynthetic, additional; domain order PKS_KR
BcAba2 (BCIN_08g03840, ATZ52741.1; 527 aa, - strand): cytochrome P450 monooxygenase. predicted role: biosynthetic, additional; domains p450
BcAba1 (BCIN_08g03850, ATZ52742.1; 509 aa, - strand): cytochrome P450 monooxygenase. predicted role: biosynthetic, additional; domains p450
BcAba3 (BCIN_08g03880, ATZ52743.1; 440 aa, + strand): unknown function
Bcstc5 (BCIN_01g03520): sesquiterpene cyclase stc5

References: PMID 29708647, doi:10.1128/aem.70.7.3868-3876.2004

This cluster makes abscisic acid (MIBiG BGC0001893).

Compounds
abscisic acid: also called Dormin, (+)-Abscisic acid; C15H20O4, 264.1362 Da; class Sesquiterpenoid; SMILES CC1=CC(=O)CC(C1(/C=C/C(=C\C(=O)O)/C)O)(C)C; structure evidence: Experimental values match with authentic standard [doi:10.1128/aem.70.7.3868-3876.2004]; database ids pubchem:5375199